Text mining of the figure suggests these Homo sapiens genes: NOX4, SMAD2, SMAD3
Text mining of the figure suggests these Mus musculus genes: Il1b, Nox4, Smad2, Smad3

Caption: Proposed model to explain how COX-2 might be essential in the stimulatory pathway for ROS production and increased expression of profibrotic genes mediated by PRR activation. Stimulation of PRR by prorenin or renin activates ERK1/2 phosphorylation leading to COX-2 and NOX-4 upregulation. Our data also suggest that upregulation of NOX-4 depends on both the MAPK pathway and activation of EP4 receptor. ROS formation also depends on NOX-4 activity and EP4 signaling, and ROS is responsible for TGF-β upregulation and activation of Smad pathway through TGF-β receptor. This would then lead to CTGF and PAI-I upregulation. Targeting COX-2-mediated prostaglandin E2 (PGE2) synthesis may reduce NOX-4 activity and ROS production.
Paper: (Pro)renin Receptor-Dependent Induction of Profibrotic Factors Is Mediated by COX-2/EP4/NOX-4/Smad Pathway in Collecting Duct Cells. Cristian Reyes-Martinez, et al. Front Pharmacol. 2019;10:803. PMC6664006, F8
Pathway figure: Proposed model to explain how COX-2 might be essential in the stimulatory pathway for ROS production and increased expression of profibrotic genes mediated by PRR activation
